# ZNF880 (zinc finger protein 880)

Organism: Homo sapiens
Source: CollecTRI2
Regulator class: DNA-binding transcription factor
Content: signed links from curated resources and from text mining of abstracts (ExTRI2); counts in brackets are statements of an increase or a decrease

Targets with no sign in the literature, given a positive sign by the database's default rules (4):
- ZBTB17 (zinc finger and BTB domain containing 17): ExTRI2; PMID 37370088
- REC8 (REC8 meiotic cohesin complex component): ExTRI2; PMID 37370088
- IFNGR2 (interferon gamma receptor 2): ExTRI2; PMID 37370088
- CENPK (centromere protein K): ExTRI2; PMID 37370088
